A biosynthetic gene cluster
Organism: Amycolatopsis sp. strain DEM30355 (NCBI taxon 37632)
Biosynthetic class: PKS, Type II aromatic
Locus: ON685203.1, positions 96-63163. Evidence linking the locus to the compound: Heterologous expression [doi:10.1038/s41598-022-18726-3]
Annotation: completeness complete, quality high, entry pending.

Genes, in cluster order
- UUG47285.1 (252 aa, - strand): aspartate racemase. EC 5.1.1.13
- UUG47286.1 (318 aa, - strand): threonine dehydratase. predicted role: biosynthetic, additional; domains PALP
- UUG47287.1 (333 aa, - strand): alkanal monooxygenase alpha chain. predicted role: other; EC 1.14.14.3
- UUG47288.1 (338 aa, + strand): hypothetical protein
- UUG47289.1 (67 aa, + strand): hypothetical protein
- UUG47290.1 (78 aa, + strand): hypothetical protein
- UUG47291.1 (314 aa, - strand): hypothetical protein
- UUG47292.1 (127 aa, - strand): hypothetical protein
- UUG47293.1 (224 aa, - strand): DNA-binding response regulator. predicted role: regulatory
- UUG47294.1 (384 aa, - strand): putative two-component system sensor kinase. predicted role: regulatory
- UUG47295.1 (261 aa, - strand): acetoacetyl-CoA reductase. predicted role: biosynthetic, additional; domain order PKS_KR; EC 1.1.1.36
- UUG47296.1 (452 aa, - strand): acetyl-CoA carboxylase biotin carboxylase. predicted role: biosynthetic, additional; domains Dala_Dala_lig_C; EC 6.3.4.14
- UUG47297.1 (176 aa, - strand): acetyl-CoA carboxylase biotin carboxyl carrier protein
- UUG47298.1 (576 aa, - strand): acetyl-coenzyme a carboxyl transferase alpha/beta chain. predicted role: biosynthetic, additional; EC 6.4.1.2
- UUG47299.1 (76 aa, - strand): acyl carrier protein. predicted role: biosynthetic, additional; domain order ACP
- UUG47300.1 (423 aa, - strand): polyketide chain length factor whie-clf-like protein. predicted role: biosynthetic; domain order PKS_KS(Modular-KS)
- UUG47301.1 (418 aa, - strand): polyketide beta-ketoacyl synthase whie-ks-like protein. predicted role: biosynthetic; domain order PKS_KS(Iterative-KS)
- UUG47302.1 (245 aa, + strand): 3-oxoacyl-[acyl-carrier protein] reductase. predicted role: biosynthetic, additional; domain order PKS_KR; EC 1.1.1.100
- UUG47303.1 (242 aa, - strand): putative regulatory protein. predicted role: regulatory
- UUG47304.1 (351 aa, - strand): alkanal monooxygenase alpha chain. predicted role: other; EC 1.14.14.3
- UUG47305.1 (372 aa, - strand): putative phosphotransferase. predicted role: biosynthetic, additional; domains APH
- UUG47306.1 (312 aa, + strand): putative polyketide cyclase. predicted role: biosynthetic, additional
- UUG47307.1 (349 aa, + strand): o-methyltransferase. predicted role: biosynthetic, additional
- UUG47308.1 (320 aa, + strand): aromatase. predicted role: biosynthetic, additional; domain order Polyketide_cyc2 - Polyketide_cyc
- UUG47309.1 (269 aa, + strand): regulatory protein. predicted role: regulatory
- UUG47310.1 (1052 aa, - strand): transcriptional regulator. predicted role: regulatory
- UUG47311.1 (144 aa, + strand): hydroxylacyl-CoA dehydrogenase
- UUG47312.1 (160 aa, + strand): hypothetical protein
- UUG47313.1 (357 aa, + strand): NADH:flavin oxidoreductase. predicted role: biosynthetic, additional
- UUG47314.1 (100 aa, + strand): hypothetical protein
- UUG47315.1 (340 aa, - strand): luciferase-like monooxygenase. predicted role: other; EC 1.14.-.-
- UUG47316.1 (170 aa, - strand): transcriptional regulator. predicted role: regulatory
- UUG47317.1 (495 aa, + strand): multidrug resistance protein b. predicted role: transport
- UUG47318.1 (205 aa, - strand): flavin reductase family protein. predicted role: biosynthetic, additional
- UUG47319.1 (338 aa, + strand): o-methyltransferase. predicted role: biosynthetic, additional
- UUG47320.1 (375 aa, + strand): pigment protein. predicted role: biosynthetic, additional; domains Acyl-CoA_dh_N, Acyl-CoA_dh_1
- UUG47321.1 (325 aa, + strand): quinone oxidoreductase. predicted role: biosynthetic, additional; domain order PKS_ER; EC 1.6.5.5
- UUG47322.1 (548 aa, + strand): polyketide hydroxylase whie VIII. predicted role: biosynthetic, additional
- UUG47323.1 (331 aa, - strand): ABC transporter substrate-binding protein. predicted role: biosynthetic, additional
- UUG47324.1 (255 aa, - strand): methionine ABC transporter ATP-binding protein. predicted role: transport
- UUG47325.1 (299 aa, - strand): amino acid ABC transporter permease protein. predicted role: transport
- UUG47326.1 (255 aa, - strand): transcriptional regulator. predicted role: regulatory
- UUG47327.1 (732 aa, + strand): rhs-family protein
- UUG47328.1 (88 aa, + strand): hypothetical protein
- UUG47329.1 (292 aa, - strand): bifunctional protein
- UUG47330.1 (2120 aa, - strand): malonyl CoA-acyl carrier protein transacylase. predicted role: biosynthetic; domain order CAL_domain - PKS_PP - PKS_KS(Modular-KS) - PKS_AT - PKS_DH - PKS_KR - PKS_PP; EC 2.3.1.39
- UUG47331.1 (762 aa, - strand): putative integral membrane protein
- UUG47332.1 (229 aa, - strand): ABC transporter ATP-binding protein. predicted role: transport
- UUG47333.1 (173 aa, - strand): transcriptional regulator. predicted role: regulatory
- UUG47334.1 (328 aa, - strand): oxidoreductase. predicted role: biosynthetic, additional; domain order PKS_ER
- UUG47335.1 (278 aa, - strand): enoyl-CoA hydratase. predicted role: biosynthetic, additional; domain order ECH; EC 4.2.1.17
- UUG47336.1 (129 aa, + strand): transcriptional regulator. predicted role: regulatory
- UUG47337.1 (393 aa, - strand): putative cytochrome P450 hydroxylase. predicted role: biosynthetic, additional; domains p450
- UUG47338.1 (457 aa, - strand): glutamate decarboxylase. predicted role: biosynthetic, additional; EC 4.1.1.15

References: doi:10.1038/s41598-022-18726-3

This cluster makes tatiomicin (MIBiG BGC0002932).

Compounds
- tatiomicin: C21H22O8, 402.1315 Da; class Polycyclic polyketide; SMILES O=C1[C@@H](C)[C@]2(O)[C@](O)(/C=C\C)[C@]3(OC2=O)[C@H](O)C4=C(OC)C=CC(OC)=C4C=C31; bioactivity: anti-Gram-positive at 4.0 µg/mL; structure evidence: NMR [doi:10.1038/s41598-022-18726-3]; Mass spectrometry [doi:10.1038/s41598-022-18726-3]; X-ray crystallography [doi:10.1038/s41598-022-18726-3]